# L-Mimosine <=> 3-Hydroxy-4H-pyrid-4-one + Dehydroalanine
KEGG reaction R13116

## Equation
L-Mimosine <=> 3-Hydroxy-4H-pyrid-4-one + Dehydroalanine

## Compounds
Dehydroalanine (C02218, C3H5NO2)
3-Hydroxy-4H-pyrid-4-one (C03927, C5H5NO2)
L-Mimosine (C04771, C8H10N2O4)

## Substrate-product pairs
3-Hydroxy-4H-pyrid-4-one / L-Mimosine (RC01134)

## Enzymes
mimosinase (EC 4.3.3.8)

## Comment
a part of multi-step reaction
ec 4.3.3.8 (see R04350, R13116+R11099+R11100)
